Relations of Homo sapiens FLI1 in PhosphoSitePlus, through Pathway Commons

FLI1 has its phosphorylation controlled by PRKCD [PMID 19158279, 21321929, 22591006, 24058639, 24708674, 25707716].